Hierarchy: ICD-11 International Classification of Diseases (part 20 of 21)
KEGG BRITE hierarchy br08411

24 Factors influencing health status or contact with health services:
        QB61.30 Presence of ileostomy
        QB61.3Y Other specified presence of enterostomy
        QB61.3Z Presence of enterostomy, unspecified
      QB61.4 Presence of colostomy
      QB61.5 Presence of cystostomy
      QB61.6 Presence of nephrostomy
      QB61.7 Presence of ureterostomy
      QB61.8 Presence of urethrostomy
      QB61.Y Presence of other artificial opening
      QB61.Z Presence of artificial opening, unspecified
    QB62 Attention to artificial openings
      QB62.0 Attention to tracheostomy
      QB62.1 Attention to gastrostomy
      QB62.2 Attention to ileostomy
      QB62.3 Attention to colostomy
      QB62.4 Attention to cystostomy
      QB62.5 Attention to artificial vagina
      QB62.6 Attention to nephrostomy
      QB62.7 Attention to ureterostomy
      QB62.8 Attention to urethrostomy
      QB62.Y Attention to other artificial openings
      QB62.Z Attention to artificial openings, unspecified
    QB63 Presence of transplanted organ or tissue
      QB63.0 Presence of transplanted kidney
      QB63.1 Presence of transplanted heart
      QB63.2 Presence of transplanted lung
      QB63.3 Presence of transplanted liver
      QB63.4 Presence of transplanted skin
      QB63.5 Presence of transplanted bone
      QB63.6 Presence of transplanted bone marrow
      QB63.7 Presence of transfused blood
      QB63.8 Presence of transplanted stem cell
      QB63.9 Presence of transplanted cornea
      QB63.Y Presence of other transplanted organ or tissue
      QB63.Z Presence of transplanted organ or tissue, unspecified
    QB6Y Other specified surgical or postsurgical states
    QB6Z Surgical or postsurgical states, unspecified
  Convalescence
    QB70 Convalescence following chemotherapy
    QB71 Convalescence following psychotherapy
    QB72 Convalescence following treatment of fracture
    QB73 Convalescence following combined treatment
    QB7Y Other specified convalescence
    QB7Z Convalescence, unspecified
  Contact with health services for specific surgical interventions
    QB80 Contact with health services for prophylactic surgery
      QB80.0 Contact with health services for prophylactic surgery for risk-factors related to malignant neoplasms
      QB80.Y Other specified contact with health services for prophylactic surgery
      QB80.Z Contact with health services for prophylactic surgery, unspecified
    QB81 Contact with health services for plastic surgery for unacceptable cosmetic appearance other than hair transplant
    QB82 Contact with health services for routine or ritual circumcision
    QB83 Follow-up care involving plastic surgery
    QB84 Follow-up care involving removal of fracture plate or other internal fixation device
    QB85 Attention to surgical dressings, drains or sutures
    QB86 Contact with health services for hair transplant
    QB8Y Contact with health services for other specified surgical interventions
    QB8Z Contact with health services for specific surgical interventions, unspecified
  Contact with health services for nonsurgical interventions not involving devices
    QB90 Contact with health services for ear piercing
    QB91 Contact with health services for piercing of body site other than ear
    QB92 Contact with health services for issue of repeat prescription
    QB93 Contact with health services for orthodontic care
    QB94 Care involving dialysis
      QB94.0 Preparatory care for dialysis
      QB94.1 Care involving extracorporeal dialysis
      QB94.2 Care involving peritoneal dialysis
      QB94.Y Care involving other specified dialysis
      QB94.Z Care involving dialysis, unspecified
    QB95 Care involving use of rehabilitation procedures
      QB95.0 Contact with health services for care involving use of cardiac rehabilitation
      QB95.1 Contact with health services for care involving use of physical rehabilitation
      QB95.2 Contact with health services for care involving use of alcohol rehabilitation
      QB95.3 Contact with health services for care involving use of drug rehabilitation
      QB95.4 Contact with health services for care involving use of psychotherapy
      QB95.5 Contact with health services for care involving use of speech therapy
      QB95.6 Contact with health services for care involving use of orthoptic training
      QB95.7 Contact with health services for care involving use of occupational therapy or vocational rehabilitation
      QB95.8 Contact with health services for care involving use of tobacco rehabilitation
      QB95.Y Care involving use of other specified rehabilitation procedures
      QB95.Z Care involving use of rehabilitation procedures, unspecified
    QB96 Contact with health services for radiotherapy session
    QB97 Contact with health services for chemotherapy session for neoplasm
    QB98 Blood transfusion without reported diagnosis
    QB99 Apheresis
    QB9A Preparatory care for subsequent treatment
    QB9B Palliative care
    QB9C Allergen immunotherapy
    QB9Y Other specified contact with health services for nonsurgical interventions not involving devices
    QB9Z Contact with health services for nonsurgical interventions not involving devices, unspecified
  Contact with health services for immunizations or certain other prophylactic measures
    QC00 Need for immunization against single bacterial diseases
      QC00.0 Need for immunization against cholera alone
      QC00.1 Need for immunization against typhoid-paratyphoid alone
      QC00.2 Need for immunization against tuberculosis
      QC00.3 Need for immunization against plague
      QC00.4 Need for immunization against tularaemia
      QC00.5 Need for immunization against tetanus alone
      QC00.6 Need for immunization against diphtheria alone
      QC00.7 Need for immunization against pertussis alone
      QC00.Y Other specified need for immunization against single bacterial diseases
      QC00.Z Need for immunization against single bacterial diseases, unspecified
    QC01 Need for immunization against certain single viral diseases
      QC01.0 Need for immunization against poliomyelitis
      QC01.1 Need for immunization against arthropod-borne viral encephalitis
      QC01.2 Need for immunization against rabies
      QC01.3 Need for immunization against yellow fever
      QC01.4 Need for immunization against measles alone
      QC01.5 Need for immunization against rubella alone
      QC01.6 Need for immunization against viral hepatitis
      QC01.7 Need for immunization against mumps alone
      QC01.8 Need for immunization against influenza
      QC01.9 Need for immunization against COVID-19
      QC01.Y Other specified need for immunization against certain single viral diseases
      QC01.Z Need for immunization against certain single viral diseases, unspecified
    QC02 Need for immunization against certain specified single infectious diseases
      QC02.0 Need for immunization against leishmaniasis
      QC02.Y Other specified need for immunization against certain specified single infectious diseases
      QC02.Z Need for immunization against certain specified single infectious diseases, unspecified
    QC03 Need for immunization against combinations of infectious diseases
      QC03.0 Need for immunization against cholera with typhoid-paratyphoid
      QC03.1 Need for immunization against diphtheria-tetanus-pertussis, combined
      QC03.2 Need for immunization against diphtheria-tetanus-pertussis with typhoid-paratyphoid
      QC03.3 Need for immunization against diphtheria-tetanus-pertussis with poliomyelitis
      QC03.4 Need for immunization against measles-mumps-rubella
      QC03.Y Other specified need for immunization against combinations of infectious diseases
      QC03.Z Need for immunization against combinations of infectious diseases, unspecified
    QC04 Immunization not carried out
      QC04.0 Immunization not carried out due to patient having had the disease
      QC04.1 Immunization not carried out because of acute illness
      QC04.2 Immunization not carried out because of chronic illness or condition of patient
      QC04.3 Immunization not carried out because of immune-compromised state of patient
      QC04.4 Immunization not carried out because of patient allergy to vaccine or component
      QC04.5 Immunization not carried out because of patient refusal
      QC04.6 Immunization not carried out because of caregiver refusal
      QC04.7 Immunization not carried out due to lack of availability
      QC04.Y Immunization not carried out for other reasons
      QC04.Z Immunization not carried out for unspecified reason
    QC05 Need for certain specified other prophylactic measures
      QC05.0 Isolation
      QC05.1 Prophylactic immunotherapy
      QC05.Y Other specified prophylactic measures
      QC05.Z Prophylactic measures, unspecified
    QC06 Underimmunization status
    QC0Y Other specified contact with health services for immunizations or certain other prophylactic measures
    QC0Z Contact with health services for immunizations or certain other prophylactic measures, unspecified
  Interventions not carried out
    QC10 Procedure not carried out because of contraindication
    QC11 Procedure not carried out because of patient's decision for reasons of belief or group pressure
    QC12 Procedure not carried out because of patient's decision for reasons other than belief or group pressure
    QC1Y Intervention not carried out for other reasons
    QC1Z Intervention not carried out, unspecified reason
  Contact with health services for the health of others
    QC20 Person consulting on behalf of another person
      QC20.0 Partner illness problem
      QC20.1 Illness problem with child
      QC20.Y Other specified person consulting on behalf of another person
      QC20.Z Person consulting on behalf of another person, unspecified
    QC21 Healthy person accompanying sick person
    QC22 Health supervision or care of abandoned infant
    QC2Y Other specified contact with health services for the health of others
    QC2Z Contact with health services for the health of others, unspecified
  QC30 Malingering
  Personal or family history or late effect of prior health problems
    Personal history of health problems
      QC40 Personal history of malignant neoplasm
        QC40.0 Personal history of malignant neoplasm of digestive organs
        QC40.1 Personal history of malignant neoplasm of trachea, bronchus or lung
        QC40.2 Personal history of malignant neoplasm of respiratory or intrathoracic organs other than the digestive organs, trachea, bronchus or lung
        QC40.3 Personal history of malignant neoplasm of breast
        QC40.4 Personal history of malignant neoplasm of genital organs
        QC40.5 Personal history of malignant neoplasm of urinary tract
        QC40.6 Personal history of leukaemia
        QC40.7 Personal history of other malignant neoplasms of lymphoid, haematopoietic or related tissues
        QC40.Y Personal history of malignant neoplasm of other specified site
        QC40.Z Personal history of malignant neoplasm of unspecified site
      QC41 Personal history of non-malignant neoplasms
      QC42 Personal history of infectious or parasitic diseases
        QC42.0 Personal history of COVID-19
        QC42.Y Other specified personal history of infectious or parasitic diseases
        QC42.Z Personal history of infectious or parasitic diseases, unspecified
      QC43 Personal history of diseases of the blood or blood-forming organs
      QC44 Personal history of diseases of the immune system
        QC44.0 Personal history of anaphylaxis
        QC44.1 Personal history of food-induced allergy or hypersensitivity
        QC44.2 Personal history of allergy to drugs, medicaments or biological substances
        QC44.3 Personal history of allergy, other than to drugs or biological substances
        QC44.Y Other specified personal history of diseases of the immune system
        QC44.Z Personal history of diseases of the immune system, unspecified
      QC45 Personal history of endocrine, nutritional or metabolic diseases
      QC46 Personal history of mental or behavioural disorder
      QC47 Personal history of diseases of the nervous system or sense organs
      QC48 Personal history of medical treatment
        QC48.0 Personal history of long-term use of anticoagulants
        QC48.Y Other specified personal history of medical treatment
        QC48.Z Personal history of medical treatment, unspecified
      QC49 Personal history of noncompliance with medical treatment or regimen
      QC4A Personal history of poor personal hygiene
      QC4B Personal history of self-harm
      QC4Y Personal history of other specified health problems
      QC4Z Personal history of health problems, unspecified
    QC50 Late effect of prior health problem, not elsewhere classified
    Family history of health problems
      QC60 Family history of infectious diseases
      QC61 Family history of malignant neoplasm
        QC61.0 Family history of malignant neoplasm of digestive organs
        QC61.1 Family history of malignant neoplasm of trachea, bronchus or lung
        QC61.2 Family history of malignant neoplasm of respiratory or intrathoracic organs other than digestive organs, trachea, bronchus or lung
        QC61.3 Family history of malignant neoplasm of breast
        QC61.4 Family history of malignant neoplasm of genital organs
        QC61.5 Family history of malignant neoplasm of urinary tract
        QC61.6 Family history of leukaemia
        QC61.7 Family history of malignant neoplasms of lymphoid, haematopoietic or related tissues
        QC61.Y Other specified family history of malignant neoplasm
        QC61.Z Family history of malignant neoplasm, unspecified
      QC62 Family history of diseases of the blood or blood-forming organs
      QC63 Family history of disorders involving the immune mechanism
      QC64 Family history of endocrine, nutritional or metabolic diseases
        QC64.0 Family history of diabetes mellitus
        QC64.Y Other specified family history of endocrine, nutritional or metabolic diseases
        QC64.Z Family history of endocrine, nutritional or metabolic diseases, unspecified
      QC65 Family history of mental or behavioural disorder
      QC66 Family history of eye or ear disorders
      QC67 Family history of ischaemic heart disease or other diseases of the circulatory system
      QC68 Family history of consanguinity
      QC69 Family history of stroke
      QC6Y Family history of other specified health problems
      QC6Z Family history of health problems, unspecified
    QC8Y Other specified personal or family history or late effect of prior health problems
    QC8Z Personal or family history or late effect of prior health problems, unspecified
  Risk factors associated with infectious or certain other conditions
    QC90 Contact with or exposure to communicable diseases
      QC90.0 Contact with or exposure to intestinal infectious diseases
        QC90.00 Exposure to cholera
        QC90.0Y Other specified contact with or exposure to intestinal infectious diseases
        QC90.0Z Contact with or exposure to intestinal infectious diseases, unspecified
      QC90.1 Contact with or exposure to tuberculosis
      QC90.2 Contact with or exposure to infections with a predominantly sexual mode of transmission
      QC90.3 Contact with or exposure to rabies
      QC90.4 Contact with or exposure to rubella
      QC90.5 Contact with or exposure to viral hepatitis
      QC90.6 Contact with or exposure to human immunodeficiency virus
      QC90.7 Contact with or exposure to pediculosis, acariasis or other infestations
      QC90.Y Contact with or exposure to other specified communicable diseases
      QC90.Z Contact with or exposure to communicable diseases, unspecified
    Carrier of infectious disease agent
      QD00 Carrier of salmonella typhi
      QD01 Carrier of intestinal infectious agents
        QD01.0 Asymptomatic enteric carriage of Entamoeba
        QD01.Y Other specified carrier of intestinal infectious agents
        QD01.Z Carrier of intestinal infectious agents, unspecified
      QD02 Carrier of corynebacterium diphtheriae
      QD03 Carrier of infectious agents with a predominantly sexual mode of transmission
      QD04 Asymptomatic colonization of the skin by virulent or therapy resistant bacteria
      QD0Y Carrier of other specified infectious disease agent
      QD0Z Carrier of infectious disease agent, unspecified
    QD2Y Other specified health status associated with infectious or certain specified conditions
    QD2Z Unspecified health status associated with infectious or certain specified conditions
  Concern about body appearance
    QD30 Concern about breast appearance
    QD31 Contact with health services for concerns about body image related to pregnancy
    QD3Y Other specified concern about body appearance
    QD3Z Concern about body appearance, unspecified
Factors influencing health status
  Problems associated with finances
    QD50 Poverty
    QD51 Low income
    QD5Y Other specified problems associated with finances
    QD5Z Problems associated with finances, unspecified
  Problems associated with drinking water or nutrition
    QD60 Problems associated with inadequate drinking-water
    QD61 Inadequate food
    QD6Z Problems associated with drinking water or nutrition, unspecified
  Problems associated with the environment
    QD70 Problems associated with the natural environment or human-made changes to the environment
      QD70.0 Problems associated with exposure to noise
      QD70.1 Problems associated with exposure to air pollution
      QD70.2 Problems associated with exposure to water pollution
      QD70.3 Problems associated with exposure to soil pollution
      QD70.4 Problems associated with exposure to radiation
      QD70.5 Problems associated with exposure to tobacco smoke
      QD70.6 Problems associated with inadequate access to electricity
      QD70.Z Problems associated with the natural environment or human-made changes to the environment, unspecified
    QD71 Problems associated with housing
      QD71.0 Homelessness
      QD71.1 Inadequate housing
      QD71.2 Problems related to living in residential institution
      QD71.Z Problems associated with housing, unspecified
    QD7Y Other specified problems associated with the environment
    QD7Z Problems associated with the environment, unspecified
  Problems associated with employment or unemployment
    QD80 Problem associated with unemployment
    QD81 Problem associated with change of job
    QD82 Problem associated with threat of job loss
    QD83 Problem with employment conditions
      QD83.0 Problem associated with uncongenial work
      QD83.1 Problem associated with stressful work schedule
      QD83.Y Other specified problem with employment conditions
      QD83.Z Problem with employment conditions, unspecified
    QD84 Occupational exposure to risk-factors
      QD84.0 Occupational exposure to dust
      QD84.1 Occupational exposure to toxic agents in agriculture
      QD84.2 Occupational exposure to toxic agents in industries other than agriculture
      QD84.3 Occupational exposure to vibration
      QD84.4 Occupational exposure to ergonomic risk
      QD84.Y Other specified occupational exposure to risk-factors
      QD84.Z Occupational exposure to risk-factors, unspecified
    QD85 Burnout
    QD8Y Other specified problems associated with employment or unemployment
    QD8Z Problems associated with employment or unemployment, unspecified
  Problems associated with education
    QD90 Problem associated with illiteracy or low-level literacy
    QD91 Problem associated with education unavailable or unattainable
    QD92 Problem with educational progress
    QD9Y Other specified problems associated with education
    QD9Z Problems associated with education, unspecified
  Problems associated with social or cultural environment
    QE00 Acculturation difficulty
    QE01 Stress, not elsewhere classified
    QE02 Social role conflict
    QE03 Social exclusion or rejection
    QE04 Target of perceived adverse discrimination or persecution
    QE0Y Other specified problems associated with social or cultural environment
    QE0Z Problems associated with social or cultural environment, unspecified
  Problems associated with health behaviours
    Hazardous substance use
      QE10 Hazardous alcohol use
      QE11 Hazardous drug use
        QE11.0 Hazardous use of opioids
        QE11.1 Hazardous use of cannabis
        QE11.2 Hazardous use of sedatives, hypnotics or anxiolytics
        QE11.3 Hazardous use of cocaine
        QE11.4 Hazardous use of stimulants including amphetamines or methamphetamine
        QE11.5 Hazardous use of caffeine
        QE11.6 Hazardous use of MDMA or related drugs
        QE11.7 Hazardous use of dissociative drugs including ketamine or PCP
        QE11.8 Hazardous use of other specified psychoactive substances
        QE11.9 Hazardous use of unknown or unspecified psychoactive substances
        QE11.Y Other specified hazardous drug use
        QE11.Z Hazardous drug use, unspecified
      QE12 Hazardous nicotine use
      QE13 Tobacco use
      QE1Y Other specified hazardous substance use
      QE1Z Hazardous substance use, unspecified
    QE20 Lack of physical exercise
    QE21 Hazardous gambling or betting
    QE22 Hazardous gaming
    QE23 Problems with inappropriate diet or eating habits
    QE24 Problems with hygiene behaviours
    QE25 Problems with oral health behaviours
    QE26 Problem with sun exposure behaviour
    QE27 Problem with behaviours related to psychological health or wellbeing
    QE28 Problem with health literacy
    QE2Y Problems with other specified health-related behaviours
    QE2Z Problem with health-related behaviours, unspecified
  Problems associated with social insurance or welfare
    QE30 Insufficient social insurance support
      QE30.0 Insufficient social insurance support, aged
      QE30.1 Insufficient social insurance support, disability
      QE30.2 Insufficient social insurance support, unemployment
      QE30.3 Insufficient social insurance support, family support
      QE30.Z Insufficient social insurance support, unspecified
    QE31 Insufficient social welfare support
      QE31.0 Insufficient social welfare support, child protection
      QE31.1 Insufficient social welfare support, protection against domestic violence
      QE31.2 Insufficient social welfare support, protection against homelessness
      QE31.3 Insufficient social welfare support, post prison services
      QE31.Z Insufficient social welfare support, unspecified
    QE3Y Other specified problems associated with social insurance or welfare
    QE3Z Problems associated with social insurance or welfare, unspecified
  Problems associated with the justice system
    QE40 Problem associated with conviction in civil or criminal proceedings without imprisonment
    QE41 Problem associated with imprisonment or other incarceration
    QE42 Problem associated with release from prison
    QE4Y Other specified problems associated with the justice system
    QE4Z Problems associated with the justice system, unspecified
  Problems associated with relationships
    QE50 Problem associated with interpersonal interactions
      QE50.0 Problem associated with relationship with friend
      QE50.1 Relationships with teachers or classmates
        QE50.10 Dissatisfaction with school environment
        QE50.1Y Other specified relationships with teachers or classmates
        QE50.1Z Relationships with teachers or classmates, unspecified
      QE50.2 Problem associated with relationships with people at work
      QE50.3 Relationships with neighbours, tenant or landlord
      QE50.4 Relationship with parents, in-laws or other family members
      QE50.5 Discord with counsellors
      QE50.6 Inadequate social skills
      QE50.7 Personality difficulty
      QE50.Y Other specified problem associated with interpersonal interactions
    QE51 Problem associated with interactions with spouse or partner
      QE51.0 Relationship distress with spouse or partner
      QE51.1 History of spouse or partner violence
      QE51.Y Other specified problem associated with interactions with spouse or partner
      QE51.Z Problem associated with interactions with spouse or partner, unspecified
    QE52 Problem associated with interpersonal interactions in childhood
      QE52.0 Caregiver-child relationship problem
      QE52.1 Loss of love relationship in childhood
      QE52.Y Other specified problem associated with interpersonal interactions in childhood
      QE52.Z Problem associated with interpersonal interactions in childhood, unspecified
    QE5Y Other specified problems associated with relationships
    QE5Z Problems associated with relationships, unspecified
  Problems associated with absence, loss or death of others
    QE60 Absence of family member
    QE61 Disappearance or death of family member
      QE61.0 Loss or death of child
      QE61.Y Disappearance or death of other family member
    QE62 Uncomplicated bereavement
    QE6Y Other specified problems associated with absence, loss or death of others
    QE6Z Problems associated with absence, loss or death of others, unspecified
  QE70 Problems related to primary support group, including family circumstances
    QE70.0 Inadequate family support
    QE70.1 Disruption of family by separation or divorce
    QE70.2 Dependent relative needing care at home
    QE70.Z Problems related to primary support group, including family circumstances, unspecified
  Problems associated with harmful or traumatic events
    QE80 Victim of crime or terrorism
    QE81 Exposure to disaster, war or other hostilities
    QE82 Personal history of maltreatment
      QE82.0 Personal history of physical abuse
      QE82.1 Personal history of sexual abuse
      QE82.2 Personal history of psychological abuse
      QE82.3 Personal history of neglect
      QE82.Y Other specified personal history of maltreatment
      QE82.Z Personal history of maltreatment, unspecified
    QE83 Personal frightening experience in childhood
    QE84 Acute stress reaction
    QE8Y Other specified problems associated with harmful or traumatic events
    QE8Z Problems associated with harmful or traumatic events, unspecified
  Problems associated with upbringing
    QE90 Inadequate parental supervision or control
    QE91 Parental overprotection
    QE92 Altered pattern of family relationships in childhood
    QE93 Removal from home in childhood
    QE94 Institutional upbringing
    QE95 Inappropriate parental pressure or other abnormal qualities of upbringing
    QE96 Events resulting in loss of self-esteem in childhood
    QE9Y Other specified problems associated with upbringing
    QE9Z Problems associated with upbringing, unspecified
  Acquired absence of body structure
    QF00 Acquired absence of limb
    QF01 Acquired absence of organs
      QF01.0 Acquired absence of breast
      QF01.1 Acquired absence of genital organs
        QF01.10 Acquired absence of female genital organs
        QF01.11 Acquired absence of male genital organs
      QF01.Y Other specified acquired absence of organs
      QF01.Z Acquired absence of organs, unspecified
    QF0Y Other specified acquired absence of body structure
    QF0Z Acquired absence of body structure, unspecified
  QF10 Limited function or disability of body organ or system
  Difficulty or need for assistance with activities
    QF20 Difficulty or need for assistance with learning
    QF21 Difficulty or need for assistance with general life tasks or life management
    QF22 Difficulty or need for assistance with communication
    QF23 Difficulty or need for assistance with mobility
    QF24 Difficulty or need for assistance with self-care
    QF25 Difficulty or need for assistance with relationships
    QF26 Difficulty or need for assistance with household tasks
    QF27 Difficulty or need for assistance at home and no other household member able to render care
    QF28 Difficulty or need for assistance with work activities
    QF29 Difficulty or need for assistance with major areas of life
    QF2A Difficulty or need for assistance with community participation
    QF2B Need for continuous supervision
    QF2Y Difficulty or need for assistance with other specified activity
    QF2Z Difficulty or need for assistance with unspecified activity
QF4Y Other specified factors influencing health status or contact with health services
QF4Z Factors influencing health status or contact with health services, unspecified

25 Codes for special purposes:
International provisional assignment of new diseases of uncertain aetiology and emergency use
  RA00 Conditions of uncertain aetiology and emergency use
    RA00.0 Vaping related disorder
  RA01 COVID-19
    RA01.0 COVID-19, virus identified
    RA01.1 COVID-19, virus not identified
  RA02 Post COVID-19 condition
  RA03 Multisystem inflammatory syndrome associated with COVID-19
  RA04 International emergency code 05
  RA05 International emergency code 06
  RA06 International emergency code 07
  RA07 International emergency code 08
  RA08 International emergency code 09
  RA09 International emergency code 10
National provisional assignment of new diseases of uncertain aetiology
  RA20 National emergency code 01
  RA21 National emergency code 02
  RA22 National emergency code 03
  RA23 National emergency code 04
  RA24 National emergency code 05
  RA25 National emergency code 06
  RA26 National emergency code 07

26 Supplementary Chapter Traditional Medicine Conditions:
Module I
  Traditional medicine disorders (TM1)
    Organ system disorders (TM1)
      Liver system disorders (TM1)
        SA00 Hypochondrium pain disorder (TM1)
        SA01 Jaundice disorder (TM1)
        SA02 Liver distension disorder (TM1)
        SA03 Tympanites disorder (TM1)
        SA04 Liver abscess disorder (TM1)
        SA05 Gallbladder distension disorder (TM1)
        SA0Y Other specified liver system disorders (TM1)
        SA0Z Liver system disorders (TM1), unspecified
      Heart system disorders (TM1)
        Palpitation disorders (TM1)
          SA10 Inducible palpitation disorder (TM1)
          SA11 Spontaneous palpitation disorder (TM1)
          SA1Y Other specified palpitation disorders (TM1)
          SA1Z Palpitation disorders (TM1), unspecified
        Chest impediment disorders (TM1)
          SA20 True heart pain disorder (TM1)
          SA2Y Other specified chest impediment disorders (TM1)
          SA2Z Chest impediment disorders (TM1), unspecified
        SA4Y Other specified heart system disorders (TM1)
        SA4Z Heart system disorders (TM1), unspecified
      Spleen system disorders (TM1)
        SA50 Dysphagia disorder (TM1)
        SA51 Stomach ache disorder (TM1)
        SA52 Epigastric distension disorder (TM1)
        SA53 Epigastric upset disorder (TM1)
        SA54 Food retention disorder (TM1)
        SA55 Diarrhea disorder (TM1)
        SA56 Dysentery disorder (TM1)
        SA57 Constipation disorder (TM1)
        SA58 Abdominal pain disorder (TM1)
        SA59 Intestinal abscess disorder (TM1)
        SA5Y Other specified spleen system disorders (TM1)
        SA5Z Spleen system disorders (TM1), unspecified
      Lung system disorders (TM1)
        SA60 Common cold disorder (TM1)
        Cough disorders (TM1)
          SA70 Cough with dyspnea disorder (TM1)
          SA7Y Other specified cough disorders (TM1)
          SA7Z Cough disorders (TM1), unspecified
        SA80 Dyspnea disorder (TM1)
        SA81 Wheezing disorder (TM1)
        SA82 Lung distension disorder (TM1)
        SA83 Pleural fluid retention disorder (TM1)
        SA84 Lung heat disorder (TM1)
        SA85 Lung withering disorder (TM1)
        SA86 Chest bind disorder (TM1)
        SA8Y Other specified lung system disorders (TM1)
        SA8Z Lung system disorders (TM1), unspecified
      Kidney system disorders (TM1)
        Strangury disorders (TM1)
          SA90 Stony stranguria disorder (TM1)
          SA91 Heat stranguria disorder (TM1)
          SA9Y Other specified strangury disorders (TM1)
          SA9Z Strangury disorders (TM1), unspecified
        SB00 Kidney stagnation disorder (TM1)
        SB01 Flooding urine disorder (TM1)
        SB02 Enuresis disorder (TM1)
        SB03 Turbid urine disorder (TM1)
        SB04 Dribbling urinary block disorder (TM1)
        SB05 Block and repulsion disorder (TM1)
        SB06 Edema disorders (TM1)
          SB06.0 Kidney edema disorder (TM1)
          SB06.1 Wind edema disorder (TM1)
          SB06.Y Other specified edema disorders (TM1)
          SB06.Z Edema disorders (TM1), unspecified
        SB07 Lower abdominal colic disorder (TM1)
        SB08 Premature ejaculation disorder (TM1)
        SB09 Involuntary ejaculation disorder (TM1)
        SB0A Persistent erection disorder (TM1)
        SB0B Impotence disorder (TM1)
        SB0C Male infertility disorder (TM1)
        SB0Y Other specified kidney system disorders (TM1)
        SB0Z Kidney system disorders (TM1), unspecified
      SB2Y Other specified organ system disorders (TM1)
      SB2Z Organ system disorders (TM1), unspecified
    Other body system disorders (TM1)
      Skin and mucosa system disorders (TM1)
        SB30 Dampness sore disorder (TM1)
        SB31 Impetigo disorder (TM1)
        Furuncle disorders (TM1)
          SB40 Septicemic furunculosis disorder (TM1)
          SB4Y Other specified furuncle disorders (TM1)
          SB4Z Furuncle disorders (TM1), unspecified
        SB50 Bed sore disorder (TM1)
        Abscess disorders (TM1)
          SB60 Deep multiple abscess disorder (TM1)
          SB61 Anal abscess disorder (TM1)
          SB6Y Other specified abscess disorders (TM1)
          SB6Z Abscess disorders (TM1), unspecified
        SB70 Headed carbuncle disorder (TM1)
        SB71 Foot dampness itch disorder (TM1)
        SB72 Tinea circinate disorder (TM1)
        SB73 Dry skin disorder (TM1)
        SB74 Gangrene disorder (TM1)
        SB75 Wart disorder (TM1)
        SB76 Hand dampness itch disorder (TM1)
        SB77 Erysipelas disorder (TM1)
        SB78 Cellulitis disorder (TM1)
        SB79 Thrush disorder (TM1)
        SB7A Herpes zoster disorder (TM1)
        SB7B Interior haemorrhoid disorder (TM1)
        SB7C Fissured anus disorder (TM1)
        SB7Y Other specified skin and mucosa system disorders (TM1)
        SB7Z Skin and mucosa system disorders (TM1), unspecified
      Female reproductive system disorders (TM1) (including childbirth)
        Menstruation associated disorders (TM1)
          Menstruation cycle disorders (TM1)
            SB80 Advanced menstruation disorder (TM1)
            SB81 Delayed menstruation disorder (TM1)
            SB82 Irregular menstruation disorders (TM1)
            SB8Y Other specified menstruation cycle disorders (TM1)
            SB8Z Menstruation cycle disorders (TM1), unspecified
          SB90 Menorrhagia disorder (TM1)
          SB91 Decreased menstruation disorder (TM1)
          SB92 Prolonged menstruation disorder (TM1)
          SB93 Metrorrhagia disorder (TM1)
          SB94 Amenorrhea disorder (TM1)
          SB95 Menopausal disorder (TM1)
          SB96 Dysmenorrhea disorder (TM1)
          SB9Y Other specified menstruation associated disorders (TM1)
          SB9Z Menstruation associated disorders (TM1), unspecified
        Pregnancy associated disorders (TM1)
          SC00 Morning sickness disorder (TM1)
          SC01 Unstable fetus disorder (TM1)
          SC02 Bladder pressure disorder (TM1)
          SC03 Eclampsia disorder (TM1)
          SC04 Floating sensation pregnancy disorder (TM1)
          SC0Y Other specified pregnancy associated disorders (TM1)
          SC0Z Pregnancy associated disorders (TM1), unspecified
        Puerperium associated disorders (TM1)
          SC10 Puerperal abdominal pain disorder (TM1)
          SC11 Puerperal wind disorder (TM1)
          SC12 Hypogalactia disorder (TM1)
          SC13 Postpartum lochiorrhea disorder (TM1)
          SC1Y Other specified puerperium associated disorders (TM1)
          SC1Z Puerperium associated disorders (TM1), unspecified
        Other female reproductive system associated disorders (TM1)
          SC20 Leukorrhea disorder (TM1)
          SC21 Vaginal flatus disorder (TM1)
          SC22 Infertility disorder (TM1)
          SC23 Uterine mass disorder (TM1)
          SC24 Breast lump disorder (TM1)
          SC2Y Other specified other female reproductive system associated disorders (TM1)
          SC2Z Other female reproductive system associated disorders (TM1), unspecified
        SC4Y Other specified female reproductive system disorders (TM1) (including childbirth)
        SC4Z Female reproductive system disorders (TM1) (including childbirth), unspecified
      Bone, joint and muscle system disorders (TM1)
        Joint impediment disorders (TM1)
          SC50 Cold impediment disorder (TM1)
          SC51 Wind impediment disorder (TM1)
          SC52 Dampness impediment disorder (TM1)
          SC5Y Other specified joint impediment disorders (TM1)
          SC5Z Joint impediment disorders (TM1), unspecified
        SC60 Muscle spasm disorder (TM1)
        SC61 Lumbago disorder (TM1)
        SC62 Numbness disorder (TM1)
        SC63 Wilting disorder (TM1)
        SC6Y Other specified bone, joint and muscle system disorders (TM1)
        SC6Z Bone, joint and muscle system disorders (TM1), unspecified
      Eye, ear, nose and throat system disorders (TM1)
        SC70 Night blindness disorder (TM1)
        SC71 Wind glaucoma disorder (TM1)
        SC72 Inflammatory eyelid disorder (TM1)
        SC73 Non-inflammatory eyelid disorder (TM1)
        SC74 Corneal opacity disorder (TM1)
        SC75 Tinnitus disorder (TM1)
        Deafness disorders (TM1)
          SC80 Sudden deafness disorder (TM1)
          SC81 Gradual deafness disorder (TM1)
          SC8Y Other specified deafness disorders (TM1)
          SC8Z Deafness disorders (TM1), unspecified
        SC90 Allergic rhinitis disorder (TM1)
        SC91 Nasal sinusitis disorder (TM1)
        SC92 Hoarseness disorder (TM1)
        SC93 Tonsillitis disorder (TM1)
        SC9Y Other specified eye, ear, nose and throat system disorders (TM1)
        SC9Z Eye, ear, nose and throat system disorders (TM1), unspecified
      Brain system disorders (TM1)
        SD00 Facial paralysis disorder (TM1)
        Headache disorders (TM1)
          SD10 Migraine disorder (TM1)
          SD11 Head wind disorder (TM1)
          SD1Y Other specified headache disorders (TM1)
          SD1Z Headache disorders (TM1), unspecified
        SD20 Convulsion disorder (TM1)
        SD21 Cerebral tinnitus disorder (TM1)
        SD22 Vertigo disorder (TM1)
        SD23 Forgetfulness disorder (TM1)
        SD24 Frequent protrusion of tongue disorder (TM1)
        Wind stroke disorders (TM1)
          SD30 Prodrome of wind stroke disorder (TM1)
          SD31 Sequela of wind stroke disorder (TM1)
          SD3Y Other specified wind stroke disorders (TM1)
          SD3Z Wind stroke disorders (TM1), unspecified
        SD40 Syncope disorder (TM1)
        SD4Y Other specified brain system disorders (TM1)
        SD4Z Brain system disorders (TM1), unspecified
      SD6Y Other specified other body system disorders (TM1)
      SD6Z Other body system disorders (TM1), unspecified
    Qi, blood and fluid disorders (TM1)
      SD70 Qi goiter disorder (TM1)
      SD71 Wasting thirst disorder (TM1)
      SD72 Consumptive disorder (TM1)
      SD7Y Other specified qi, blood and fluid disorders (TM1)
      SD7Z Qi, blood and fluid disorders (TM1), unspecified
    Mental and emotional disorders (TM1)
      SD80 Lily disorder (TM1)
      SD81 Manic disorder (TM1)
      SD82 Depression disorder (TM1)
      SD83 Uneasiness disorder (TM1)
      SD84 Insomnia disorder (TM1)
      SD85 Somnolence disorder (TM1)
      SD86 Dementia disorder (TM1)
      SD87 Repressed fire disorder (TM1)
      SD8Y Other specified mental and emotional disorders (TM1)
      SD8Z Mental and emotional disorders (TM1), unspecified
    External contraction disorders (TM1)
      SD90 Seasonal cold disorder (TM1)
      SD91 Fatigue consumption disorder (TM1)
      SD92 Severe vomiting and diarrhoea disorder (TM1)
      SD93 Alternating fever and chills disorder (TM1)
      SD94 Parasitic disorder (TM1)
      SD95 Flowing phlegm disorder (TM1)
      Warmth disorders (TM1)
        SE00 Summer-heat disorder (TM1)
        SE01 Spring warmth disorder (TM1)
        SE02 Dampness and warmth disorder (TM1)
        SE0Y Other specified warmth disorders (TM1)
        SE0Z Warmth disorders (TM1), unspecified
      SE2Y Other specified external contraction disorders (TM1)
      SE2Z External contraction disorders (TM1), unspecified
    Childhood and adolescence associated disorders (TM1)
      SE30 Developmental delay disorder (TM1)
      SE31 Growth fever disorder (TM1)
      SE32 Growth pain disorder (TM1)
      SE33 Acute convulsion disorder (TM1)
      SE34 Recurrent convulsion disorder (TM1)
      SE35 Fright seizure disorder (TM1)
      SE36 Night crying disorder (TM1)
      SE37 Infantile malnutrition disorder (TM1)
      SE38 Dribbling disorder (TM1)
      SE39 Diaper dermatitis disorder (TM1)
      SE3A Infant stiffness disorder (TM1)
      SE3B Infant limpness disorder (TM1)
      SE3Y Other specified childhood and adolescence associated disorders (TM1)
      SE3Z Childhood and adolescence associated disorders (TM1), unspecified
    SE5Y Other specified traditional medicine disorders (TM1)
    SE5Z Traditional medicine disorders (TM1), unspecified
  Traditional medicine patterns (TM1)
    Principle-based patterns (TM1)
      SE70 Yang pattern (TM1)
      SE71 Yin pattern (TM1)
      SE72 Heat pattern (TM1)
      SE73 Cold pattern (TM1)
      SE74 Excess pattern (TM1)
      SE75 Deficiency pattern (TM1)
      SE76 Exterior pattern (TM1)
      SE77 Interior pattern (TM1)
      SE78 Moderate (Heat/Cold) pattern (TM1)
      SE79 Medium (Excess/Deficiency) pattern (TM1)
      SE7A Tangled cold and heat pattern (TM1)
      SE7Y Other specified principle-based patterns (TM1)
      SE7Z Principle-based patterns (TM1), unspecified
    Environmental factor patterns (TM1)
      SE80 Wind factor pattern (TM1)
      SE81 Cold factor pattern (TM1)
      SE82 Dampness factor pattern (TM1)
      SE83 Dryness factor pattern (TM1)
      SE84 Fire-heat factor pattern (TM1)
      SE85 Summer-heat factor pattern (TM1)
      SE86 Pestilent factor pattern (TM1)
      SE8Y Other specified environmental factor patterns (TM1)
      SE8Z Environmental factor patterns (TM1), unspecified
    Body constituents patterns (TM1)
      Qi patterns (TM1)
        SE90 Qi deficiency pattern (TM1)
        SE91 Qi stagnation pattern (TM1)
        SE92 Qi uprising pattern (TM1)
        SE93 Qi sinking pattern (TM1)
        SE94 Qi collapse pattern (TM1)
        SE9Y Other specified qi patterns (TM1)
        SE9Z Qi patterns (TM1), unspecified
      Blood patterns (TM1)
        SF00 Blood deficiency pattern (TM1)
        SF01 Blood stasis pattern (TM1)
        SF02 Blood heat pattern (TM1)
        SF03 Blood cold pattern (TM1)
        SF04 Blood dryness pattern (TM1)
        SF0Y Other specified blood patterns (TM1)
        SF0Z Blood patterns (TM1), unspecified
      Fluid patterns (TM1)
        SF10 Fluid deficiency pattern (TM1)
        SF11 Fluid disturbance pattern (TM1)
        SF12 Dry-phlegm pattern (TM1)
        SF13 Damp phlegm pattern (TM1)
        SF14 Phlegm-fire harassing the heart system pattern (TM1)
        SF15 Wind-phlegm pattern (TM1)
        SF1Y Other specified fluid patterns (TM1)
        SF1Z Fluid patterns (TM1), unspecified
      Essence patterns (TM1)
        SF20 Essence deficiency pattern (TM1)
        SF2Y Other specified essence patterns (TM1)
        SF2Z Essence patterns (TM1), unspecified
      SF4Y Other specified body constituents patterns (TM1)
      SF4Z Body constituents patterns (TM1), unspecified
    Organ system patterns (TM1)
      Liver system patterns (TM1)
        SF50 Liver yin deficiency pattern (TM1)
        SF51 Liver yang deficiency pattern (TM1)
        SF52 Liver yang ascendant hyperactivity pattern (TM1)
        SF53 Liver qi deficiency pattern (TM1)
        SF54 Liver blood deficiency pattern (TM1)
        SF55 Liver depression and blood stasis pattern (TM1)
        SF56 Liver wind stirring the interior pattern (TM1)
        SF57 Liver qi stagnation pattern (TM1)
        SF58 Liver fire flaming upward pattern (TM1)
        SF59 Liver heat stirring wind pattern (TM1)
        SF5A Liver-gallbladder dampness-heat pattern (TM1)
        SF5B Liver meridian dampness-heat pattern (TM1)
        SF5C Liver meridian cold stagnation pattern (TM1)
        SF5D Gallbladder qi deficiency pattern (TM1)
        SF5E Gallbladder depression with phlegm harassment pattern (TM1)
        SF5F Gallbladder heat pattern (TM1)
        SF5G Gallbladder cold pattern (TM1)
        SF5H Liver and kidney yin deficiency pattern (TM1)
        SF5J Disharmony of liver and spleen systems pattern (TM1)
        SF5K Disharmony of liver and stomach systems pattern (TM1)
        SF5L Liver fire invading the stomach system pattern (TM1)
        SF5M Liver fire invading the lung system pattern (TM1)
        SF5Y Other specified liver system patterns (TM1)
        SF5Z Liver system patterns (TM1), unspecified
      Heart system patterns (TM1)
        SF60 Heart qi deficiency pattern (TM1)
        SF61 Heart blood deficiency pattern (TM1)
        SF62 Dual deficiency of heart qi and blood pattern (TM1)
        SF63 Heart meridian obstruction pattern (TM1)
        SF64 Heart yin deficiency pattern (TM1)
        SF65 Deficiency of heart qi and yin pattern (TM1)
        SF66 Heart yang deficiency pattern (TM1)
        SF67 Heart yang collapse pattern (TM1)
        SF68 Heart fire flaming upward pattern (TM1)
        SF69 Fire harassing heart spirit pattern (TM1)
        SF6A Water qi intimidating the heart system pattern (TM1)
        SF6B Heart spirit restlessness pattern (TM1)
        SF6C Anxiety damaging the spirit pattern (TM1)
        SF6D Small intestine qi stagnation pattern (TM1)
        SF6E Small intestine excess heat pattern (TM1)
        SF6F Small intestine deficiency cold pattern (TM1)
        SF6G Heart and liver blood deficiency pattern (TM1)
        SF6H Heart and gallbladder qi deficiency pattern (TM1)
        SF6J Heart and spleen systems deficiency pattern (TM1)
        SF6K Heart and lung qi deficiency pattern (TM1)
        SF6L Heart and kidney systems disharmony pattern (TM1)
        SF6M Heart and kidney yang deficiency pattern (TM1)
        SF6Y Other specified heart system patterns (TM1)
        SF6Z Heart system patterns (TM1), unspecified
      Spleen system patterns (TM1)
        SF70 Spleen qi deficiency pattern (TM1)
        SF71 Spleen qi sinking pattern (TM1)
        SF72 Spleen deficiency with qi stagnation pattern (TM1)
        SF73 Spleen deficiency with food retention pattern (TM1)
        SF74 Spleen failing to control the blood pattern (TM1)
        SF75 Spleen deficiency and blood depletion pattern (TM1)
        SF76 Spleen yin deficiency pattern (TM1)
        SF77 Spleen yang deficiency pattern (TM1)
        SF78 Dampness-heat encumbering the spleen system pattern (TM1)
        SF79 Spleen deficiency with dampness accumulation pattern (TM1)
        SF7A Spleen deficiency with water flooding pattern (TM1)
        SF7B Cold-dampness encumbering the spleen system pattern (TM1)
        SF7C Stomach qi deficiency pattern (TM1)
        SF7D Stomach qi uprising pattern (TM1)
        SF7E Stomach yin deficiency pattern (TM1)
        SF7F Stomach heat pattern (TM1)
        SF7G Dampness in the intestines pattern (TM1)
        SF7H Cold invading the stomach system pattern (TM1)
        SF7J Intestine cold stagnation pattern (TM1)
        SF7K Anxiety damaging the spleen system pattern (TM1)
        SF7L Lung and spleen deficiency pattern (TM1)
        SF7M Spleen and kidney yang deficiency pattern (TM1)
        SF7Y Other specified spleen system patterns (TM1)
        SF7Z Spleen system patterns (TM1), unspecified
      Lung system patterns (TM1)
        SF80 Lung qi deficiency pattern (TM1)
        SF81 Lung yin deficiency pattern (TM1)
        SF82 Lung and kidney yin deficiency pattern (TM1)
        SF83 Lung qi and yin deficiency pattern (TM1)
        SF84 Lung yang deficiency pattern (TM1)
        SF85 Cold phlegm obstructing the lung pattern (TM1)
        SF86 Turbid phlegm accumulation in the lung pattern (TM1)
        SF87 Exterior cold with lung heat pattern (TM1)
        SF88 Intense congestion of lung heat pattern (TM1)
        SF89 Phlegm heat obstructing the lung pattern (TM1)
        SF8A Wind-heat invading the lung pattern (TM1)
        SF8B Lung heat transmitting into the intestine pattern (TM1)
        SF8C Wind-cold fettering the lung pattern (TM1)
        SF8D Dryness invading the lung pattern (TM1)
        SF8E Lung dryness with intestinal obstruction pattern (TM1)
        SF8F Large intestine excess heat pattern (TM1)
        SF8G Large intestine dampness heat pattern (TM1)
        SF8H Large intestine fluid deficiency pattern (TM1)
        SF8J Large intestine deficiency cold pattern (TM1)
        SF8Y Other specified lung system patterns (TM1)
        SF8Z Lung system patterns (TM1), unspecified
      Kidney system patterns (TM1)
        SF90 Kidney qi deficiency pattern (TM1)
        SF91 Kidney failing to receive qi pattern (TM1)
        SF92 Kidney qi deficiency with water retention pattern (TM1)
        SF93 Kidney yin deficiency pattern (TM1)
        SF94 Kidney yin and yang deficiency pattern (TM1)
        SF95 Kidney deficiency with marrow depletion pattern (TM1)
        SF96 Kidney essence deficiency pattern (TM1)
        SF97 Kidney yang deficiency pattern (TM1)
        SF98 Fear damaging the kidney system pattern (TM1)
        SF99 Blood and heat accumulation in the uterus pattern (TM1)
        SF9A Phlegm obstructing the uterus pattern (TM1)
        SF9B Dampness-heat in the uterus pattern (TM1)
        SF9C Cold stagnation in the uterus pattern (TM1)
        SF9D Uterine deficiency cold pattern (TM1)
        SF9E Blood accumulation in the bladder pattern (TM1)
        SF9F Bladder heat accumulation pattern (TM1)
